cyb5r3 (ZFIN:ZDB-GENE-030131-3281)
GO-CAM causal activity model. Organism: Danio rerio.

Annotated activities:
- cyb5r3 has NADH dehydrogenase activity [PMID 31257865]
- cyb5r3 has oxidoreductase activity [PMID 31257865]